Organism: Schizosaccharomyces pombe 972h-

Components:
ckb2 (Casein kinase II subunit beta-2, UniProt O94281)
cka1 (Casein kinase II subunit alpha, UniProt P40231)

EC: 2.7.11.1
Rhea reactions: RHEA:17989, RHEA:46608
Evidence: biological system reconstruction evidence based on inference from background scientific knowledge used in manual assertion (ECO:0005547)
References: PMID 25410910

Complex: Casein kinase II, ckb2 variant
Complex Portal accession: CPX-26515

Serine/threonine-protein kinase complex involved in regulation of cell cycle progression. CK2 may also have role(s) in inhibiting apoptosis. Phosphorylates serine or threonine residues proximal to acidic amino acids (consensus Ser-Xaa-Xaa-Acidic where acidic residue may be Glu, Asp, pSer or pTYr).

Gene Ontology: protein kinase CK2 complex (GO:0005956); protein serine/threonine kinase activity (GO:0004674)